One subsystem of iCstrKCNa01FB23 (BioModels MODEL2304270005), a genome-scale metabolic model of Corynebacterium striatum: 8 reactions and 10 genes.

- 2 D-Alanine + ATP <=> ADP + D-Alanyl-D-alanine + H+ + Phosphate in the cytosol. D-alanine-D-alanine ligase (reversible) (EC 6.3.2.4), encoded by WP_086891064 or WP_086891480.
- D-Alanyl-D-alanine + ATP + UDP-N-acetylmuramoyl-L-alanyl-D-gamma-glutamyl-meso-2,6-diaminopimelate => ADP + H+ + Phosphate + UDP-N-acetylmuramoyl-L-alanyl-D-glutamyl-meso-2,6-diaminopimeloyl-D-alanyl-D-alanine in the cytosol. UDP-N-acetylmuramoyl-L-alanyl-D-glutamyl-meso-2,6-diaminopimeloyl-D-alanyl-D-alanine synthetase (EC 6.3.2.10), encoded by WP_086891058.
- Phosphoenolpyruvate + UDP-N-acetyl-D-glucosamine => Phosphate + UDP-N-acetyl-3-O-(1-carboxyvinyl)-D-glucosamine in the cytosol. UDP-N-acetylglucosamine 1-carboxyvinyltransferase (EC 2.5.1.7), encoded by WP_086890781.
- H+ + NADPH + UDP-N-acetyl-3-O-(1-carboxyvinyl)-D-glucosamine => NADP+ + UDP-N-acetylmuramate in the cytosol. UDP-N-acetylenolpyruvoylglucosamine reductase (EC 1.3.1.98), encoded by WP_086892177.
- L-Alanine + ATP + UDP-N-acetylmuramate => ADP + H+ + Phosphate + UDP-N-acetylmuramoyl-L-alanine in the cytosol. UDP-N-acetylmuramoyl-L-alanine synthetase (EC 6.3.2.8), encoded by WP_086891063.
- ATP + D-Glutamate + UDP-N-acetylmuramoyl-L-alanine => ADP + H+ + Phosphate + UDP-N-acetylmuramoyl-L-alanyl-D-glutamate in the cytosol. UDP-N-acetylmuramoyl-L-alanyl-D-glutamate synthetase (EC 6.3.2.9), encoded by WP_086891060.
- Meso-2,6-Diaminoheptanedioate + ATP + UDP-N-acetylmuramoyl-L-alanyl-D-glutamate => ADP + H+ + Phosphate + UDP-N-acetylmuramoyl-L-alanyl-D-gamma-glutamyl-meso-2,6-diaminopimelate in the cytosol. UDP-N-acetylmuramoyl-L-alanyl-D-glutamyl-meso-2,6-diaminopimelate synthetase (EC 6.3.2.13), encoded by WP_086891057 or WP_086892256.
- UDP-N-acetyl-D-glucosamine + Undecaprenyl-diphospho-N-acetylmuramoyl-L-alanyl-D-glutamyl-meso-2,6-diaminopimeloyl-D-alanyl-D-alanine => H+ + Undecaprenyl-diphospho-N-acetylmuramoyl-(N-acetylglucosamine)-L-ala-D-glu-meso-2,6-diaminopimeloyl-D-ala-D-ala + UDP in the cytosol. UDP-N-acetylglucosamine-N-acetylmuramyl-(pentapeptide)pyrophosphoryl-undecaprenol N-acetylglucosamine transferase (EC 2.4.1.227), encoded by WP_086891062.

Genes: WP_086891064, WP_086891480, WP_086891057, WP_086892256, WP_086890781, WP_086891062, WP_086891060, WP_086891063, WP_086892177, WP_086891058

Subsystem: Peptidoglycan biosynthesis